Organism: Saccharomyces cerevisiae S288C
Source: Saccharomyces Genome Database

Activated targets (2):
- ATG1 (YGL180W), serine/threonine protein kinase ATG1: Western blot, cellular response to methyl methanesulfonate; Western blot, cellular response to rapamycin; Western blot
- ATG13 (YPR185W), serine/threonine protein kinase regulatory subunit ATG13: Western blot, cellular response to rapamycin; Western blot

Regulator: PTC3
Regulator gene: YBL056W, type 2C protein phosphatase PTC3
